# SLC25A family

Organism: Mus musculus
Source: MitoCarta3.0 (Rath et al. 2021, PMID:33174596)

Members (51):
- Slc25a42 (solute carrier family 25, member 42): (inner membrane)
- Slc25a47 (solute carrier family 25, member 47): (inner membrane)
- Slc25a24 (solute carrier family 25 (mitochondrial carrier, phosphate carrier), member 24): (inner membrane)
- Ucp1 (uncoupling protein 1 (mitochondrial, proton carrier)): (inner membrane)
- Slc25a1 (solute carrier family 25 (mitochondrial carrier, citrate transporter), member 1): (inner membrane)
- Slc25a3 (solute carrier family 25 (mitochondrial carrier, phosphate carrier), member 3): (inner membrane)
- Slc25a41 (solute carrier family 25, member 41): (inner membrane)
- Slc25a2 (solute carrier family 25 (mitochondrial carrier, ornithine transporter) member 2): (inner membrane)
- Slc25a27 (solute carrier family 25, member 27): (inner membrane)
- Slc25a39 (solute carrier family 25, member 39): (inner membrane)
- Slc25a19 (solute carrier family 25 (mitochondrial thiamine pyrophosphate carrier), member 19): (inner membrane)
- Slc25a45 (solute carrier family 25, member 45): (inner membrane)
- Slc25a29 (solute carrier family 25 (mitochondrial carrier, palmitoylcarnitine transporter), member 29): (inner membrane)
- Slc25a13 (solute carrier family 25 (mitochondrial carrier, adenine nucleotide translocator), member 13): (inner membrane)
- Slc25a54 (solute carrier family 25, member 54): (membrane)
- Slc25a14 (solute carrier family 25 (mitochondrial carrier, brain), member 14): (inner membrane)
- Slc25a21 (solute carrier family 25 (mitochondrial oxodicarboxylate carrier), member 21): (inner membrane)
- Slc25a36 (solute carrier family 25, member 36): (inner membrane)
- Slc25a46 (solute carrier family 25, member 46): (outer membrane)
- Slc25a20 (solute carrier family 25 (mitochondrial carnitine/acylcarnitine translocase), member 20): (inner membrane)
- Slc25a28 (solute carrier family 25, member 28): (inner membrane)
- Slc25a37 (solute carrier family 25, member 37): (inner membrane)
- Slc25a23 (solute carrier family 25 (mitochondrial carrier; phosphate carrier), member 23): (inner membrane)
- Slc25a32 (solute carrier family 25, member 32): (inner membrane)
- Mtch2 (mitochondrial carrier 2): (outer membrane)
- Slc25a4 (solute carrier family 25 (mitochondrial carrier, adenine nucleotide translocator), member 4): (inner membrane)
- Slc25a43 (solute carrier family 25, member 43): (inner membrane)
- Slc25a12 (solute carrier family 25 (mitochondrial carrier, Aralar), member 12): (inner membrane)
- Slc25a5 (solute carrier family 25 (mitochondrial carrier, adenine nucleotide translocator), member 5): (inner membrane)
- Ucp2 (uncoupling protein 2 (mitochondrial, proton carrier)): (inner membrane)
- Slc25a31 (solute carrier family 25 (mitochondrial carrier; adenine nucleotide translocator), member 31): (inner membrane)
- Slc25a30 (solute carrier family 25, member 30): (inner membrane)
- Slc25a33 (solute carrier family 25, member 33): (inner membrane)
- Slc25a34 (solute carrier family 25, member 34): (inner membrane)
- Slc25a40 (solute carrier family 25, member 40): (inner membrane)
- Slc25a10 (solute carrier family 25 (mitochondrial carrier, dicarboxylate transporter), member 10): (inner membrane)
- Slc25a11 (solute carrier family 25 (mitochondrial carrier oxoglutarate carrier), member 11): (inner membrane)
- Slc25a35 (solute carrier family 25, member 35): (inner membrane)
- Mtch1 (mitochondrial carrier 1): (outer membrane)
- Slc25a48 (solute carrier family 25, member 48): (inner membrane)
- Slc25a18 (solute carrier family 25 (mitochondrial carrier), member 18): (inner membrane)
- Slc25a51 (solute carrier family 25, member 51): (inner membrane)
- Slc25a22 (solute carrier family 25 (mitochondrial carrier, glutamate), member 22): (inner membrane)
- Slc25a15 (solute carrier family 25 (mitochondrial carrier ornithine transporter), member 15): (inner membrane)
- Slc25a44 (solute carrier family 25, member 44): (inner membrane)
- Slc25a26 (solute carrier family 25 (mitochondrial carrier, phosphate carrier), member 26): (inner membrane)
- Slc25a25 (solute carrier family 25 (mitochondrial carrier, phosphate carrier), member 25): (inner membrane)
- Slc25a53 (solute carrier family 25, member 53): (inner membrane)
- Slc25a38 (solute carrier family 25, member 38): (inner membrane)
- Ucp3 (uncoupling protein 3 (mitochondrial, proton carrier)): (inner membrane)
- Slc25a16 (solute carrier family 25 (mitochondrial carrier, Graves disease autoantigen), member 16): (inner membrane)

Parent terms: is a Small molecule transport
